BUD6 (SGD:S000004311)
Organism: Saccharomyces cerevisiae S288C
Type: Gene Ontology causal activity model

Annotated activities:
- BUD6 has actin binding [direct assay: PMID 7719850]
- BUD6 has cytoskeletal regulatory protein binding; input BNI1 [physical interaction: PMID 15923184]
- BUD6 has cytoskeletal regulatory protein binding [direct assay: PMID 9082982]
- BUD6 has enzyme activator activity [mutant phenotype: PMID 23671312]
- BUD6 acts in establishment of cell polarity [mutant phenotype: PMID 9247651]
- BUD6 acts in positive regulation of actin nucleation [genetic interaction: PMID 30076201]
- BUD6 acts in actin nucleation [physical interaction: PMID 41065574]
- BUD6 acts in bipolar cellular bud site selection [mutant phenotype: PMID 9247651]
- BUD6 acts in pseudohyphal growth [mutant phenotype: PMID 24603354]
- BUD6 acts in budding cell apical bud growth [mutant phenotype: PMID 10866679]
- BUD6 acts in regulation of actin cytoskeleton organization (part of cellular hyperosmotic response) [mutant phenotype: PMID 17237521]
- BUD6 acts in astral microtubule organization [mutant phenotype: PMID 22608510]
- BUD6 acts in positive regulation of formin-nucleated actin cable assembly [direct assay: PMID 14657240]
- BUD6 acts in regulation of protein localization (input KAR9) [mutant phenotype: PMID 10085294]
- BUD6 acts in actin filament bundle assembly [mutant phenotype: PMID 23671312]
Other statements:
- BUD6 (located in cellular bud neck) [direct assay: PMID 23671312]
- BUD6 (located in cellular bud tip) [direct assay: PMID 23671312]
- BUD6 (located in incipient cellular bud site) [direct assay: PMID 11071900]
- BUD6 (located in mating projection tip) [high throughput direct assay: PMID 19053807]
- BUD6 (located in prospore membrane) [high throughput direct assay: PMID 24390141]
- BUD6 (located in secretory vesicle) [direct assay: PMID 30076201]
- BUD6 (located in spindle pole body) [direct assay: PMID 17416900]
- BUD6 (part of polarisome) [direct assay: PMID 9632790]